Type: protein
Organism: Homo sapiens

Curated causal relations that act on it:
- GTF2I (General transcription factor II-I) increases the expression of [this protein] by transcriptional regulation (indirect).
  Evidence (PMID 16611241): For example, TFII-I binds to the Inr element of the T cell receptor Vbeta gene and activates its transcription in reporter gene assays (Cheriyath et al. 1998). TFII-I also activates transcription of c-fos and Goosecoid through binding to the serum response element and the distal element, respectively (Grueneberg et al. 1997; Ku et al. 2005).
- WWP2 (NEDD4-like E3 ubiquitin-protein ligase WWP2) up-regulates the activity of [this protein] by ubiquitination.
  Evidence (PMID 21170031; Homo sapiens): These results indicated that Wwp2 augments the transcription activity of [this protein]. We confirmed that [this protein] was being mono-ubiquitinated by Wwp2 via in vitro ubiquitination assays that utilized purified [this protein], recombinant Wwp2 and ubiquitin-K0 proteins that resulted in a pattern of [this protein] ubiquitination similar to WT ubiquitin (XREF_FIG).
- EVX1 (Homeobox even-skipped homolog protein 1) represses the expression of [this protein] by transcriptional regulation (indirect).
  Evidence (PMID 22178155; Homo sapiens, embryonic stem cell): We found that EVX1 repressed [this protein] expression and promoted formation of posterior streak-like progeny in response to BMP4, and conversely that [this protein] repressed EVX1 expression and was required for development of anterior streak-like progeny in response to activin.

Regulated entity: GSC
Identifier: P56915
Protein name: Homeobox protein goosecoid